Reaction: ATP (MNXM3) + NH4(+) (MNXM729302) + undecaprenyldiphospho-N-acetyl-(N-acetylglucosaminyl)muramoyl-L-alanyl-D-glutamyl-L-lysyl-D-alanyl-D-alanine (MNXM88512) = ADP (MNXM40333) + undecaprenyldiphospho-N-acetyl-(N-acetylglucosaminyl)muramoyl-L-alanyl-D-glutaminyl-L-lysyl-D-alanyl-D-alanine (MNXM88510) + phosphate (MNXM9)
Not balanced or not checked.
Compounds:
- ATP (MNXM3; chebi:30616), C10H12N5O13P3, charge -4, SMILES NC1=NC=NC2=C1N=CN2[C@@H]1O[C@H](COP(=O)([O-])OP(=O)([O-])OP(=O)([O-])[O-])[C@@H](O)[C@H]1O
- NH4(+) (MNXM729302; chebi:28938), H4N, charge 1, SMILES [H][N+]([H])([H])[H]
- undecaprenyldiphospho-N-acetyl-(N-acetylglucosaminyl)muramoyl-L-alanyl-D-glutamyl-L-lysyl-D-alanyl-D-alanine (MNXM88512; chebi:27745)
- ADP (MNXM40333; chebi:456216), C10H12N5O10P2, charge -3, SMILES NC1=NC=NC2=C1N=CN2[C@@H]1O[C@H](COP(=O)([O-])OP(=O)([O-])[O-])[C@@H](O)[C@H]1O
- undecaprenyldiphospho-N-acetyl-(N-acetylglucosaminyl)muramoyl-L-alanyl-D-glutaminyl-L-lysyl-D-alanyl-D-alanine (MNXM88510; chebi:28267)
- phosphate (MNXM9; chebi:43474), HO4P, charge -2, SMILES [H]OP(=O)([O-])[O-]

The same reaction in each source database:
- BiGG: ADP C10H12N5O10P2 + H+ + Phosphate + Undecaprenyl-diphospho-N-acetylmuramoyl-(N-acetylglucosamine)-L-alanyl-D-glutaminyl-L-lysyl-D-alanyl-D-alanine = ATP C10H12N5O13P3 + Ammonium + Undecaprenyl-diphospho-N-acetylmuramoyl-(N-acetylglucosamine)-L-alanyl-D-glutamyl-L-lysyl-D-alanyl-D-alanine
- ModelSEED: ATP + NH3 + Undecaprenyl-diphospho-N-acetylmuramoyl-(N-acetylglucosamine)-L-alanyl-D-glutamyl-L-lysyl-D-alanyl-D-alanine = ADP + Phosphate + H+ + Undecaprenyl-diphospho-N-acetylmuramoyl-(N-acetylglucosamine)-L-alanyl-D-glutaminyl-L-lysyl-D-alanyl-D-alanine

Names: Undecaprenyl-diphospho-N-acetylmuramoyl-(N-acetylglucosamine)-; GLNSP1; L-alanyl-D-glutamyl-L-lysyl-D-alanyl-D-alanine:ammonia ligase; glutamine synthetase (uaaAgld); glutamine synthetase, putative; R_R05028_c; glutamine synthetase
EC numbers: 6.3.1.2 (glutamine synthetase)
Source identifiers: BiGG GLNSP1, ModelSEED rxn03406, ModelSEED rxn31278
MetaNetX MNXR100252
